A human disease entry

Pathogens:
  Acanthamoeba spp.

This disease is Acanthamoebiasis.
KEGG disease H02401
Category: Parasitic infectious disease

Acanthamoebiasis is a rare infectious disease caused by free-living amoebae belonging to the genus Acanthamoeba. Acanthamoeba are the causative agents of granulomatous amebic encephalitis (GAE) and amebic keratitis (AK). They also have been associated with cutaneous lesions and sinusitis in individuals with compromised immune systems. Acanthamoeba are widely distributed in the environment, including soil, water and air. Entry can occur through the eye, the nasal passages, or ulcerated or broken skin.

Classification:
  Human diseases in ICD-11 classification > 01 Certain infectious or parasitic diseases > Parasitic diseases > Nonintestinal protozoal diseases > 1F50  Acanthamoebiasis
  Genome-based classification of infectious diseases > Parasitic infections (protists) > Infections caused by Amoebozoa

Comment:
  The most commonly isolated strain of Acanthamoeba from patients with GAE and AK is genotype T4. Acanthamoeba acts as a host and vector for many pathogenic microorganisms.

Cross-references:
  ICD-11: 1F50
  MeSH: D020808

References:
  Marciano-Cabral F and Cabral G. Acanthamoeba spp. as agents of disease in humans. Clin Microbiol Rev 16:273-307 (2003) doi:10.1128/cmr.16.2.273-307.2003
  Kot K et al. Amoebas from the genus Acanthamoeba and their pathogenic properties Ann Parasitol 64:299-308 (2018) doi:10.17420/ap6404.164
  Kalra SK et al. Acanthamoeba and its pathogenic role in granulomatous amebic encephalitis. Exp Parasitol 208:107788 (2020) doi:10.1016/j.exppara.2019.107788
